Organism: Homo sapiens
Category: Metabolite Pathway / Drug Action

Description
Mianserin is an H1-antihistamine. H1-antihistamines interfere with the agonist action of histamine at the H1 receptor and are administered to attenuate inflammatory process in order to treat conditions such as allergic rhinitis, allergic conjunctivitis, and urticaria. H1-antihistamines act on H1 receptors in T-cells to inhibit the immune response, in blood vessels to constrict dilated blood vessels, and in smooth muscles of lungs and intestines to relax those muscles. H1-antihistamines interfere with the agonist action of histamine at the H1 receptor and are administered to attenuate inflammatory process in order to treat conditions such as allergic rhinitis, allergic conjunctivitis, and urticaria. H1-antihistamines act on H1 receptors in T-cells to inhibit the immune response, in blood vessels to constrict dilated blood vessels, and in smooth muscles of lungs and intestines to relax those muscles. Allergies causes blood vessel dilation which causes swelling (edema) and fluid leakage. Mianserin also inhibits the H1 histamine receptor on bronchiole smooth muscle myocytes. This normally activates the Gq signalling cascade which activates phospholipase C which catalyzes the production of Inositol 1,4,5-trisphosphate (IP3) and Diacylglycerol (DAG). Because of the inhibition, IP3 doesn't activate the release of calcium from the sarcoplasmic reticulum, and DAG doesn't activate the release of calcium into the cytosol of the endothelial cell. This causes a low concentration of calcium in the cytosol, and it, therefore, cannot bind to calmodulin.Calcium bound calmodulin is required for the activation of myosin light chain kinase. This prevents the phosphorylation of myosin light chain 3, causing an accumulation of myosin light chain 3. This causes muscle relaxation, opening up the bronchioles in the lungs, making breathing easier.

Proteins
Protein kinase C alpha type (PRKCA, P17252); Myosin light chain kinase, smooth muscle (MYLK, Q15746); Histamine H1 receptor (HRH1, P35367); Voltage-dependent P/Q-type calcium channel subunit alpha-1A (CACNA1A, O00555); Voltage-dependent L-type calcium channel subunit beta-1 (CACNB1, Q02641); Voltage-dependent calcium channel subunit alpha-2/delta-2 (CACNA2D2, Q9NY47); Inositol 1,4,5-trisphosphate receptor type 1 (ITPR1, Q14643); Myosin light chain 3 (MYL3, P08590); Calmodulin-1 (CALM1, P0DP23); Phospholipase; Calmodulin; Kinase

Genes in the diagram
GNAQ, PLCB1, PPP1CB

Compounds and other labels in the diagram
Calcium; diacylglycerol; Histamine; Inhibition; Inositol 1,4,5-trisphosphate; Magnesium; Manganese; Mianserin; Phosphatidylinositol 4,5-bisphosphate; Protein

References
PMID 29126136, PMID 17139284, PMID 17016423, PMID 26499181, PMID 6385987, PMID 7925473, PMID 12508121, PMID 3417683, PMID 3357795, PMID 2789520, PMID 11118617, PMID 10760467, PMID 9628581, PMID 10198165, PMID 8575746

Pathway: Mianserin H1 Antihistamine Smooth Muscle Relaxation Action Pathway (SMP0174951, PW176637)